Left side:
- primary fluorescent chlorophyll catabolite [primary fluorescent chlorophyll catabolite(1−)]: CHEBI:77670; formula C35H39N4O7, charge -1; SMILES C=CC1=C(C)C(CC2=N/C(=C3\c4[nH]c(Cc5[nH]c(C=O)c(C)c5CC)c(C)c4C(=O)[C@@H]3C(=O)OC)[C@@H](CCC(=O)[O-])[C@@H]2C)NC1=O
- reduced [NADPH--hemoprotein reductase]: GENERIC:11964; reactive part FMNH2 (CHEBI:57618)
- O2 [dioxygen]: CHEBI:15379; formula O2, charge 0; SMILES O=O
Right side:
- primary fluorescent dioxobilin-type chlorophyll catabolite [primary fluorescent dioxobilin-type chlorophyll catabolite(1−)]: CHEBI:167885; formula C34H39N4O7, charge -1; SMILES C=CC1=C(C)C(CC2=N/C(=C3\c4[nH]c(CC5NC(=O)C(C)=C5CC)c(C)c4C(=O)[C@@H]3C(=O)OC)[C@@H](CCC(=O)[O-])[C@@H]2C)NC1=O
- formate: CHEBI:15740; formula CHO2, charge -1; SMILES O=C[O-]
- oxidized [NADPH--hemoprotein reductase]: GENERIC:11965; reactive part FMN (CHEBI:58210)
- 2 x H(+) [hydron]: CHEBI:15378; formula H, charge 1; SMILES [H+]
Reaction SMILES (left to right): [H]C(=O)C1=C(C)C(CC)=C(CC2=C(C)C3=C(N2)/C(=C2\N=C(CC4NC(=O)C(C=C)=C4C)[C@@H](C)[C@@H]2CCC(=O)[O-])[C@@H](C(=O)OC)C3=O)N1.CC1=C(C)C=C2C(=C1)NC1=C(NC(=O)NC1=O)N2C[C@H](O)[C@H](O)[C@H](O)COP(=O)([O-])[O-].O=O>>C=CC1=C(C)C(CC2=N/C(=C3\C4=C(C(=O)[C@@H]3C(=O)OC)C(C)=C(CC3NC(=O)C(C)=C3CC)N4)[C@@H](CCC(=O)[O-])[C@@H]2C)NC1=O.[H]C(=O)[O-].CC1=C(C)C=C2C(=C1)/N=C1/C(=O)[N-]C(=O)N=C1N2C[C@H](O)[C@H](O)[C@H](O)COP(=O)([O-])[O-].[H+].[H+]
Status: approved, chemically balanced.

Enzymes curated in Swiss-Prot (1 proteins, 1 organisms):
- Arabidopsis thaliana (Mouse-ear cress): CYP89A9, Cytochrome P450 89A9 (Q9SRQ1; experimental; PMID:23723324)

Literature: PMID:23723324

These participants make up RHEA:67172: primary fluorescent chlorophyll catabolite + reduced [NADPH--hemoprotein reductase] + O2 = primary fluorescent dioxobilin-type chlorophyll catabolite + formate + oxidized [NADPH--hemoprotein reductase] + 2 H(+)
Gene Ontology function: GO:0106371 fluorescent chlorophyll catabolite monooxygenase (deformylase) activity
